Pathway figure: Pathway of codlemone biosynthesis
Paper: Evolution of the codling moth pheromone via an ancient gene duplication. Jean-Marc Lassance, et al. BMC Biol. 2021;19:83. PMC8063362, Fig. 2

Caption: Pathway of codlemone biosynthesis. Palmitic acyl (C16) is first formed by the fatty acid synthesis pathway. Lauric acyl (C12) is then produced following two recurring reactions of beta-oxidation. A first desaturation occurs, introducing an E9 double bond between carbons 9 and 10 from the carboxyl terminus. The resulting monoenoic fatty acyl is then the substrate of a second desaturation via the removal of hydrogen atoms at the carbons 8 and 11, causing the formation of a E8E10 conjugated diene system. Finally, an unknown fatty acyl-CoA reductase converts the fatty acyl precursor into the fatty alcohol (E8,E10)-8,10-dodecadienol commonly known as codlemone. The steps characterized in this study are highlighted in red
